Janus kinase 3
KEGG ortholog K11218
Symbol: JAK3
EC: 2.7.10.2

Pathways
- Chemokine signaling pathway (map04062)
- PI3K-Akt signaling pathway (map04151)
- Necroptosis (map04217)
- Signaling pathways regulating pluripotency of stem cells (map04550)
- JAK-STAT signaling pathway (map04630)
- Th1 and Th2 cell differentiation (map04658)
- Th17 cell differentiation (map04659)
- Hepatitis B (map05161)
- Measles (map05162)
- Human T-cell leukemia virus 1 infection (map05166)
- Epstein-Barr virus infection (map05169)
- Pathways in cancer (map05200)
- Viral carcinogenesis (map05203)
- Non-small cell lung cancer (map05223)
- Primary immunodeficiency (map05340)

Diseases
- T-B+Severe combined immunodeficiency (H00091)

Functional classification
- KEGG Orthology (KO) > Brite Hierarchies > Protein families: metabolism > Protein kinases
- Enzymes > 2. Transferases > 2.7  Transferring phosphorus-containing groups > 2.7.10  Protein-tyrosine kinases > 2.7.10.2  non-specific protein-tyrosine kinase
- Protein kinases > Non-receptor tyrosine kinases > JAK family [OT]

Genes in model organisms
- Homo sapiens (human): JAK3
- Mus musculus (house mouse): Jak3
- Rattus norvegicus (rat): Jak3
- Danio rerio (zebrafish): jak3

Cross-references
- GO: 0004715

References
- Kawamura M et al. Molecular cloning of L-JAK, a Janus family protein-tyrosine kinase expressed in natural killer cells and activated leukocytes. Proc Natl Acad Sci U S A 91:6374-8 (1994) PMID:8022790
